Candidate Homo sapiens genes, from OCR of the figure and alias matching: TLR4, MAL, TRAF2, MAVS, TRAF3, MYD88, TRAF6, TBK1, RELB, IRF3, RELA

Caption: (A) RNA viruses, such as VSV and Sendai virus, and transfected poly(I:C) stimulate TRAF3 degradation, likely via RIG-I and MAVS, thereby causing activation of noncanonical NF-κB. RIG-I and MAVS also activate the canonical NF-κB and the IRF3 pathways. Noncanonical NF-κB may negatively regulate the induction of Ifnb gene expression by competing with RelA for binding to the Ifnb promoter and inhibiting transcriptionally active histone modification. (B) Noncanonical NF-κB pathway is also activated by M-CSF along with macrophage development, which negatively regulates Ifnb gene induction by TLR4.
Paper: Targeting signaling factors for degradation, an emerging mechanism for TRAF functions. Xiao-Dong Yang, et al. Immunol Rev. ;266(1):56-71. PMC4473799, F3
Pathway figure: Targeting signaling factors for degradation, an emerging mechanism for TRAF functions
